Relations of Homo sapiens Maltohexaose in Recon X, through Pathway Commons
These relations were computed from reaction records, so a cited paper may support only one of the underlying steps.

Maltohexaose is produced from D-fructose [PMID 385176, 890964, 8528071]; D-glucopyranose [PMID 385176, 890964, 8528071]; maltoheptaose [PMID 385176, 890964, 8528071]; maltopentaose [PMID 385176, 890964, 8528071].
Maltohexaose is used to produce D-fructose [PMID 385176, 890964, 8528071]; D-glucopyranose [PMID 385176, 890964, 8528071]; maltoheptaose [PMID 385176, 890964, 8528071]; maltopentaose [PMID 385176, 890964, 8528071].
Maltohexaose reacts with D-fructose [PMID 385176, 890964, 8528071]; D-glucopyranose [PMID 385176, 890964, 8528071].